Category: Serum of patients with inflammatory diseases
Organism: Homo sapiens
Source: UniProt tissue, tissue

Members (2):
S100A8, S100A9